Dendritic Cell module (part 1 of 2)
AsthmaMap. Organism: Homo sapiens.

Influences (the arrows give direction, not sign):
- TNF [Dendritic cell:extracellular] -> TNFRSF1B [Dendritic cell:membrane]
- TNFRSF1B [Dendritic cell:membrane] -> DAB2IP [Dendritic cell:cytosol]
- TNFRSF1B [Dendritic cell:membrane] -> BMX [Dendritic cell:cytosol]
- TNFRSF1B [Dendritic cell:membrane] -> TRAF2 [Dendritic cell:cytosol]
- TNFRSF1B [Dendritic cell:membrane] -> PIK3R1; PIK3R2; PIK3R3 [Dendritic cell:cytosol]
- DAB2IP [Dendritic cell:cytosol] -> MAP3K5 [Dendritic cell:cytosol]
- DAB2IP [Dendritic cell:cytosol] -> TRAF2 [Dendritic cell:cytosol]
- MAP3K5 [Dendritic cell:cytosol] -> MAP2K4 [Dendritic cell:cytosol]
- MAP2K4 [Dendritic cell:cytosol] -> MAPK10; MAPK8; MAPK9 [Dendritic cell:cytosol]
- MAP2K4 [Dendritic cell:cytosol] -> MAPK14;MAPK11;MAPK13;MAPK12 [Dendritic cell:cytosol]
- MAPK10; MAPK8; MAPK9 [Dendritic cell:cytosol] -> FOS;ATF2; FOSB;JUN;FOSL1; JUND;FOSL2;JUNB [Dendritic cell:nucleus]
- MAPK10; MAPK8; MAPK9 [Dendritic cell:cytosol] -> ATF2 [Dendritic cell:cytosol]
- MAPK10; MAPK8; MAPK9 [Dendritic cell:cytosol] -> BMF [Dendritic cell:mitochondria]
- MAPK10; MAPK8; MAPK9 [Dendritic cell:cytosol] -> BCL2 [Dendritic cell:mitochondria]
- MAPK10; MAPK8; MAPK9 [Dendritic cell:cytosol] -> BCL2L1 [Dendritic cell:mitochondria]
- MAPK10; MAPK8; MAPK9 [Dendritic cell:cytosol] -> BCL2L11 [Dendritic cell:mitochondria]
- MAPK10; MAPK8; MAPK9 [Dendritic cell:cytosol] -> CCL2 [Dendritic cell:cytosol]
- MAPK10; MAPK8; MAPK9 [Dendritic cell:cytosol] -> CCL11 [Dendritic cell:cytosol]
- MAPK10; MAPK8; MAPK9 [Dendritic cell:cytosol] -> IL6 [Dendritic cell:cytosol]
- MAPK10; MAPK8; MAPK9 [Dendritic cell:cytosol] -> CXCL8 [Dendritic cell:cytosol]
- FOS;ATF2; FOSB;JUN;FOSL1; JUND;FOSL2;JUNB [Dendritic cell:nucleus] -> PTGS2 [Dendritic cell:cytosol]
- FOS;ATF2; FOSB;JUN;FOSL1; JUND;FOSL2;JUNB [Dendritic cell:nucleus] -> IL1B [Dendritic cell:cytosol]
- FOS;ATF2; FOSB;JUN;FOSL1; JUND;FOSL2;JUNB [Dendritic cell:nucleus] -> IL10 [Dendritic cell:cytosol]
- FOS;ATF2; FOSB;JUN;FOSL1; JUND;FOSL2;JUNB [Dendritic cell:nucleus] -> IL12B [Dendritic cell:cytosol]
- FOS;ATF2; FOSB;JUN;FOSL1; JUND;FOSL2;JUNB [Dendritic cell:nucleus] -> IL6 [Dendritic cell:cytosol]
- FOS;ATF2; FOSB;JUN;FOSL1; JUND;FOSL2;JUNB [Dendritic cell:nucleus] -> CXCL8 [Dendritic cell:cytosol]
- FOS;ATF2; FOSB;JUN;FOSL1; JUND;FOSL2;JUNB [Dendritic cell:nucleus] -> TNF [Dendritic cell:cytosol]
- FOS;ATF2; FOSB;JUN;FOSL1; JUND;FOSL2;JUNB [Dendritic cell:nucleus] -> NOS2 [Dendritic cell:cytosol]
- FOS;ATF2; FOSB;JUN;FOSL1; JUND;FOSL2;JUNB [Dendritic cell:nucleus] -> ATF2 [Dendritic cell:cytosol]
- PTGS2 [Dendritic cell:cytosol] -> Prostaglandin 2 biosynthesis and metabolism [Dendritic cell:cytosol]
- Prostaglandin 2 biosynthesis and metabolism [Dendritic cell:cytosol] -> Production of prostaglandins [Dendritic cell:cytosol]
- Production of prostaglandins [Dendritic cell:cytosol] -> Inflammatory response [Dendritic cell:cytosol]
- IL1B [Dendritic cell:cytosol] -> Proinflammatory response [Dendritic cell:cytosol]
- IL1B [Dendritic cell:cytosol] -> IL-1 signaling pathway [Dendritic cell:cytosol]
- IL-1 signaling pathway [Dendritic cell:cytosol] -> Inflammatory response [Dendritic cell:cytosol]
- IL10 [Dendritic cell:cytosol] -> Anti- inflammatory response [Dendritic cell:cytosol]
- IL10 [Dendritic cell:cytosol] -> IL-10 signaling pathway [Dendritic cell:cytosol]
- IL-10 signaling pathway [Dendritic cell:cytosol] -> Inflammatory response [Dendritic cell:cytosol]
- IL12B [Dendritic cell:cytosol] -> Th1 cell development [Dendritic cell:cytosol]
- IL12B [Dendritic cell:cytosol] -> IL-12 signaling pathway [Dendritic cell:cytosol]
- IL-12 signaling pathway [Dendritic cell:cytosol] -> Inflammatory response [Dendritic cell:cytosol]
- IL6 [Dendritic cell:cytosol] -> Proinflammatory response [Dendritic cell:cytosol]
- IL6 [Dendritic cell:cytosol] -> Il-6 signaling pathway [Dendritic cell:cytosol]
- IL6 [Dendritic cell:cytosol] -> IL-6 signaling pathway [Dendritic cell:cytosol]
- IL-6 signaling pathway [Dendritic cell:cytosol] -> Inflammatory response [Dendritic cell:cytosol]
- IL-6 signaling pathway [Dendritic cell:cytosol] -> Cell proliferation [Dendritic cell:cytosol]
- CXCL8 [Dendritic cell:cytosol] -> Chemotaxis [Dendritic cell:cytosol]
- CXCL8 [Dendritic cell:cytosol] -> IL-8 dependent cell migration and adhesion [Dendritic cell:cytosol]
- CXCL8 [Dendritic cell:cytosol] -> IL-8-dependent cell migration and adhesion [Dendritic cell:cytosol]
- IL-8 dependent cell migration and adhesion [Dendritic cell:cytosol] -> Inflammatory response [Dendritic cell:cytosol]
- IL-8-dependent cell migration and adhesion [Dendritic cell:cytosol] -> Inflammatory response [Dendritic cell:cytosol]
- IL-8-dependent cell migration and adhesion [Dendritic cell:cytosol] -> Regulation of chemotaxis [Dendritic cell:cytosol]
- Regulation of chemotaxis [Dendritic cell:cytosol] -> Inflammatory response [Dendritic cell:cytosol]
- TNF [Dendritic cell:cytosol] -> Inhibitory action of Lipoxins on pro-inflammatory NTNF-alpha signaling [Dendritic cell:cytosol]
- TNF [Dendritic cell:cytosol] -> Inhibitory action of Lipoxins on pro-inflammatory TNF-alpha signaling [Dendritic cell:cytosol]
- Inhibitory action of Lipoxins on pro-inflammatory NTNF-alpha signaling [Dendritic cell:cytosol] -> Inflammatory response [Dendritic cell:cytosol]
- Inhibitory action of Lipoxins on pro-inflammatory TNF-alpha signaling [Dendritic cell:cytosol] -> Inflammatory response [Dendritic cell:cytosol]
- NOS2 [Dendritic cell:cytosol] -> NO synthesis and signaling [Dendritic cell:cytosol]
- NO synthesis and signaling [Dendritic cell:cytosol] -> NO production [Dendritic cell:cytosol]
- NO production [Dendritic cell:cytosol] -> Inflammatory response [Dendritic cell:cytosol]
- ATF2 [Dendritic cell:cytosol] -> Cell proliferation [Dendritic cell:cytosol]
- ATF2 [Dendritic cell:cytosol] -> Inflammatory response [Dendritic cell:cytosol]
- ATF2 [Dendritic cell:cytosol] -> Regulation of apoptosis [Dendritic cell:cytosol]
- BMF [Dendritic cell:mitochondria] -> Apoptosis [Dendritic cell:cytosol]
- BCL2 [Dendritic cell:mitochondria] -> Apoptosis [Dendritic cell:cytosol]
- BCL2L1 [Dendritic cell:mitochondria] -> Apoptosis [Dendritic cell:cytosol]
- BCL2L11 [Dendritic cell:mitochondria] -> Apoptosis [Dendritic cell:cytosol]
- CCL2 [Dendritic cell:cytosol] -> Chemotaxis [Dendritic cell:cytosol]
- CCL2 [Dendritic cell:cytosol] -> CCL2-induced chemotaxis [Dendritic cell:cytosol]
- CCL2-induced chemotaxis [Dendritic cell:cytosol] -> Regulation of chemotaxis [Dendritic cell:cytosol]
- CCL11 [Dendritic cell:cytosol] -> CCR3 signaling in eosinophil [Dendritic cell:cytosol]
- CCR3 signaling in eosinophil [Dendritic cell:cytosol] -> Regulation of chemotaxis [Dendritic cell:cytosol]
- MAPK14;MAPK11;MAPK13;MAPK12 [Dendritic cell:cytosol] -> FOS;ATF2; FOSB;JUN;FOSL1; JUND;FOSL2;JUNB [Dendritic cell:nucleus]
- MAPK14;MAPK11;MAPK13;MAPK12 [Dendritic cell:cytosol] -> RPS6KA4; RPS6KA5 [Dendritic cell:cytosol]
- MAPK14;MAPK11;MAPK13;MAPK12 [Dendritic cell:cytosol] -> ATF2 [Dendritic cell:cytosol]
- MAPK14;MAPK11;MAPK13;MAPK12 [Dendritic cell:cytosol] -> CCL2 [Dendritic cell:cytosol]
- MAPK14;MAPK11;MAPK13;MAPK12 [Dendritic cell:cytosol] -> CCL11 [Dendritic cell:cytosol]
- MAPK14;MAPK11;MAPK13;MAPK12 [Dendritic cell:cytosol] -> IL6 [Dendritic cell:cytosol]
- MAPK14;MAPK11;MAPK13;MAPK12 [Dendritic cell:cytosol] -> CXCL8 [Dendritic cell:cytosol]
- RPS6KA4; RPS6KA5 [Dendritic cell:cytosol] -> CREB1 [Dendritic cell:nucleus]
- CREB1 [Dendritic cell:nucleus] -> CREM [Dendritic cell:nucleus]
- CREB1 [Dendritic cell:nucleus] -> IL10 [Dendritic cell:cytosol]
- CREB1 [Dendritic cell:nucleus] -> PTGS2 [Dendritic cell:cytosol]
- CREB1 [Dendritic cell:nucleus] -> IL1B [Dendritic cell:cytosol]
- CREM [Dendritic cell:nucleus] -> NFATC2 [Dendritic cell:nucleus]
- CREM [Dendritic cell:nucleus] -> NFATC1 [Dendritic cell:nucleus]
- CREM [Dendritic cell:nucleus] -> TNF [Dendritic cell:cytosol]
- NFATC2 [Dendritic cell:nucleus] -> IL12B [Dendritic cell:cytosol]
- NFATC2 [Dendritic cell:nucleus] -> IRF8 [Dendritic cell:nucleus]
- NFATC2 [Dendritic cell:nucleus] -> TNF [Dendritic cell:cytosol]
- IRF8 [Dendritic cell:nucleus] -> IL12B [Dendritic cell:cytosol]
- NFATC1 [Dendritic cell:nucleus] -> IL12B [Dendritic cell:cytosol]
- NFATC1 [Dendritic cell:nucleus] -> IRF8 [Dendritic cell:nucleus]
- NFATC1 [Dendritic cell:nucleus] -> TNF [Dendritic cell:cytosol]
- TRAF2 [Dendritic cell:cytosol] -> MAP3K5 [Dendritic cell:cytosol]
- TRAF2 [Dendritic cell:cytosol] -> SMURF2 [Dendritic cell:cytosol]
- TRAF2 [Dendritic cell:cytosol] -> TNFRSF1B [Dendritic cell:membrane]
- TRAF2 [Dendritic cell:cytosol] -> TRAF1 [Dendritic cell:cytosol]
- TRAF2 [Dendritic cell:cytosol] -> TRAF3 [Dendritic cell:cytosol]
- TRAF2 [Dendritic cell:cytosol] -> BIRC2 [Dendritic cell:cytosol]
- TRAF2 [Dendritic cell:cytosol] -> BIRC3 [Dendritic cell:cytosol]
- TRAF2 [Dendritic cell:cytosol] -> MAPK14;MAPK11;MAPK13;MAPK12 [Dendritic cell:cytosol]
- TRAF2 [Dendritic cell:cytosol] -> CHUK; IKBKB [Dendritic cell:cytosol]
- TRAF2 [Dendritic cell:cytosol] -> MAPK1; MAPK3 [Dendritic cell:cytosol]
- SMURF2 [Dendritic cell:cytosol] -> TNFRSF1B [Dendritic cell:membrane]
- TRAF1 [Dendritic cell:cytosol] -> CHUK; IKBKB [Dendritic cell:cytosol]
- CHUK; IKBKB [Dendritic cell:cytosol] -> NFKBIA; NFKBIB; NFKBIE [Dendritic cell:nucleus]
- CHUK; IKBKB [Dendritic cell:cytosol] -> RELA;REL; NFKB1; RELB;NFKB2 [Dendritic cell:nucleus]
- CHUK; IKBKB [Dendritic cell:cytosol] -> IRF1 [Dendritic cell:nucleus]
- CHUK; IKBKB [Dendritic cell:cytosol] -> IRF7 [Dendritic cell:nucleus]
- CHUK; IKBKB [Dendritic cell:cytosol] -> RELA;REL; NFKB1;RELB; NFKB2 [Dendritic cell:cytosol]
- CHUK; IKBKB [Dendritic cell:cytosol] -> NFKBIA [Dendritic cell:cytosol]
- NFKBIA; NFKBIB; NFKBIE [Dendritic cell:nucleus] -> RELA;REL; NFKB1; RELB;NFKB2 [Dendritic cell:nucleus]
- NFKBIA; NFKBIB; NFKBIE [Dendritic cell:nucleus] -> RELA;REL; NFKB1;RELB; NFKB2 [Dendritic cell:cytosol]
- RELA;REL; NFKB1; RELB;NFKB2 [Dendritic cell:nucleus] -> CCL2 [Dendritic cell:cytosol]
- RELA;REL; NFKB1; RELB;NFKB2 [Dendritic cell:nucleus] -> CCL5 [Dendritic cell:cytosol]
- RELA;REL; NFKB1; RELB;NFKB2 [Dendritic cell:nucleus] -> CD86 [Dendritic cell:cytosol]
- RELA;REL; NFKB1; RELB;NFKB2 [Dendritic cell:nucleus] -> IL1B [Dendritic cell:cytosol]
- RELA;REL; NFKB1; RELB;NFKB2 [Dendritic cell:nucleus] -> IL12B [Dendritic cell:cytosol]
- RELA;REL; NFKB1; RELB;NFKB2 [Dendritic cell:nucleus] -> IL6 [Dendritic cell:cytosol]
- RELA;REL; NFKB1; RELB;NFKB2 [Dendritic cell:nucleus] -> CXCL8 [Dendritic cell:cytosol]
- RELA;REL; NFKB1; RELB;NFKB2 [Dendritic cell:nucleus] -> CCL3 [Dendritic cell:cytosol]
- RELA;REL; NFKB1; RELB;NFKB2 [Dendritic cell:nucleus] -> CCL4; CCL4L1 [Dendritic cell:cytosol]
- RELA;REL; NFKB1; RELB;NFKB2 [Dendritic cell:nucleus] -> PTGS2 [Dendritic cell:cytosol]
- RELA;REL; NFKB1; RELB;NFKB2 [Dendritic cell:nucleus] -> IL10 [Dendritic cell:cytosol]
- RELA;REL; NFKB1; RELB;NFKB2 [Dendritic cell:nucleus] -> TNF [Dendritic cell:cytosol]
- RELA;REL; NFKB1; RELB;NFKB2 [Dendritic cell:nucleus] -> MAP3K8 [Dendritic cell:cytosol]
- RELA;REL; NFKB1; RELB;NFKB2 [Dendritic cell:nucleus] -> NOS2 [Dendritic cell:cytosol]
- CCL5 [Dendritic cell:cytosol] -> Chemotaxis [Dendritic cell:cytosol]
- CCL3 [Dendritic cell:cytosol] -> Chemotaxis [Dendritic cell:cytosol]
- CCL4; CCL4L1 [Dendritic cell:cytosol] -> Chemotaxis [Dendritic cell:cytosol]
- MAP3K8 [Dendritic cell:cytosol] -> MAP2K1; MAP2K2 [Dendritic cell:cytosol]
- MAP2K1; MAP2K2 [Dendritic cell:cytosol] -> MAPK1;MAPK3 [Dendritic cell:nucleus]
- MAP2K1; MAP2K2 [Dendritic cell:cytosol] -> MAPK1; MAPK3 [Dendritic cell:cytosol]
- MAPK1;MAPK3 [Dendritic cell:nucleus] -> ELK1 [Dendritic cell:nucleus]
- MAPK1;MAPK3 [Dendritic cell:nucleus] -> PLA2G4A; PLA2G4C [Dendritic cell:cytosol]
- PLA2G4A; PLA2G4C [Dendritic cell:cytosol] -> Arachnoid acid production [Dendritic cell:cytosol]
- MAPK1; MAPK3 [Dendritic cell:cytosol] -> CREM [Dendritic cell:nucleus]
- MAPK1; MAPK3 [Dendritic cell:cytosol] -> CEBPB [Dendritic cell:nucleus]
- MAPK1; MAPK3 [Dendritic cell:cytosol] -> RPS6KA4; RPS6KA5 [Dendritic cell:cytosol]
- MAPK1; MAPK3 [Dendritic cell:cytosol] -> RPS6KA1; RPS6KA2; RPS6KA3 [Dendritic cell:cytosol]
- MAPK1; MAPK3 [Dendritic cell:cytosol] -> FOS;ATF2; FOSB;JUN;FOSL1; JUND;FOSL2;JUNB [Dendritic cell:nucleus]
- MAPK1; MAPK3 [Dendritic cell:cytosol] -> ATF2 [Dendritic cell:cytosol]
- MAPK1; MAPK3 [Dendritic cell:cytosol] -> CCL2 [Dendritic cell:cytosol]
- MAPK1; MAPK3 [Dendritic cell:cytosol] -> CCL11 [Dendritic cell:cytosol]
- MAPK1; MAPK3 [Dendritic cell:cytosol] -> IL6 [Dendritic cell:cytosol]
- MAPK1; MAPK3 [Dendritic cell:cytosol] -> CXCL8 [Dendritic cell:cytosol]
- CEBPB [Dendritic cell:nucleus] -> STAT1;STAT2;IRF9 [Dendritic cell:nucleus]
- STAT1;STAT2;IRF9 [Dendritic cell:nucleus] -> ICAM1 [Dendritic cell:cytosol]
- STAT1;STAT2;IRF9 [Dendritic cell:nucleus] -> IRF1 [Dendritic cell:nucleus]
- STAT1;STAT2;IRF9 [Dendritic cell:nucleus] -> EIF2AK2 [Dendritic cell:cytosol]
- STAT1;STAT2;IRF9 [Dendritic cell:nucleus] -> SMAD7 [Dendritic cell:nucleus]
- STAT1;STAT2;IRF9 [Dendritic cell:nucleus] -> MYC [Dendritic cell:nucleus]
- STAT1;STAT2;IRF9 [Dendritic cell:nucleus] -> CDKN1A [Dendritic cell:cytosol]
- STAT1;STAT2;IRF9 [Dendritic cell:nucleus] -> Cell proliferation [Dendritic cell:cytosol]
- ICAM1 [Dendritic cell:cytosol] -> Cell adhesion [Dendritic cell:cytosol]
- IRF1 [Dendritic cell:nucleus] -> SOCS1 [Dendritic cell:cytosol]
- IRF1 [Dendritic cell:nucleus] -> IFNB1 [Dendritic cell:cytosol]
- SOCS1 [Dendritic cell:cytosol] -> JAK1 [Dendritic cell:cytosol]
- SOCS1 [Dendritic cell:cytosol] -> JAK2 [Dendritic cell:cytosol]
- JAK1 [Dendritic cell:cytosol] -> STAT1;STAT2;IRF9 [Dendritic cell:nucleus]
- JAK1 [Dendritic cell:cytosol] -> PLCG1; PLCG2 [Dendritic cell:cytosol]
- JAK1 [Dendritic cell:cytosol] -> STAT3 [Dendritic cell:nucleus]
- JAK1 [Dendritic cell:cytosol] -> STAT5A;STAT5B [Dendritic cell:nucleus]
- JAK1 [Dendritic cell:cytosol] -> STAT6 [Dendritic cell:nucleus]
- JAK1 [Dendritic cell:cytosol] -> PIK3R1; PIK3R2; PIK3R3 [Dendritic cell:cytosol]
- PLCG1; PLCG2 [Dendritic cell:cytosol] -> 1,2-Diacyglycerol [Dendritic cell:cytosol]
- PLCG1; PLCG2 [Dendritic cell:cytosol] -> IP3 [Dendritic cell:cytosol]
- 1,2-Diacyglycerol [Dendritic cell:cytosol] -> PRKCQ [Dendritic cell:cytosol]
- 1,2-Diacyglycerol [Dendritic cell:cytosol] -> PRKCA [Dendritic cell:cytosol]
- 1,2-Diacyglycerol [Dendritic cell:cytosol] -> PRKCD [Dendritic cell:cytosol]
- PRKCQ [Dendritic cell:cytosol] -> CHUK; IKBKB [Dendritic cell:cytosol]
- PRKCA [Dendritic cell:cytosol] -> Histamine H1 receptor signaling in immune response [Dendritic cell:cytosol]
- PRKCA [Dendritic cell:cytosol] -> AFAP1 [Dendritic cell:cytosol]
- PRKCA [Dendritic cell:cytosol] -> SRC [Dendritic cell:cytosol]
- Histamine H1 receptor signaling in immune response [Dendritic cell:cytosol] -> RELA;REL; NFKB1; RELB;NFKB2 [Dendritic cell:nucleus]
- AFAP1 [Dendritic cell:cytosol] -> SRC [Dendritic cell:cytosol]
- SRC [Dendritic cell:cytosol] -> STAT1;STAT2;IRF9 [Dendritic cell:nucleus]
- PRKCD [Dendritic cell:cytosol] -> STAT1;STAT2;IRF9 [Dendritic cell:nucleus]
- IP3 [Dendritic cell:cytosol] -> ITPR1; ITPR2; ITPR3 [Dendritic cell:endoplasmic reticulum]
- ITPR1; ITPR2; ITPR3 [Dendritic cell:endoplasmic reticulum] -> Ca('2+) [Dendritic cell:cytosol]
- Ca('2+) [Dendritic cell:cytosol] -> CALM1; CALM2; CALM3 [Dendritic cell:cytosol]
- Ca('2+) [Dendritic cell:cytosol] -> PRKCA [Dendritic cell:cytosol]
- CALM1; CALM2; CALM3 [Dendritic cell:cytosol] -> PPP3CA; PPP3CB; PPP3CC [Dendritic cell:cytosol]
- CALM1; CALM2; CALM3 [Dendritic cell:cytosol] -> CAMK2A; CAMK2B; CAMK2D;CAMK2G [Dendritic cell:cytosol]
- PPP3CA; PPP3CB; PPP3CC [Dendritic cell:cytosol] -> NFATC4 [Dendritic cell:nucleus]
- CAMK2A; CAMK2B; CAMK2D;CAMK2G [Dendritic cell:cytosol] -> STAT1;STAT2;IRF9 [Dendritic cell:nucleus]
- STAT3 [Dendritic cell:nucleus] -> CCL2 [Dendritic cell:cytosol]
- STAT3 [Dendritic cell:nucleus] -> CCL11 [Dendritic cell:cytosol]
- STAT3 [Dendritic cell:nucleus] -> IL6 [Dendritic cell:cytosol]
- STAT3 [Dendritic cell:nucleus] -> CXCL8 [Dendritic cell:cytosol]
- STAT3 [Dendritic cell:nucleus] -> MYC [Dendritic cell:nucleus]
- MYC [Dendritic cell:nucleus] -> ATM/ART regulation of G1/S checkpoint [Dendritic cell:cytosol]
- MYC [Dendritic cell:nucleus] -> Cell proliferation [Dendritic cell:cytosol]
- ATM/ART regulation of G1/S checkpoint [Dendritic cell:cytosol] -> Cell cycle regulation [Dendritic cell:cytosol]
- STAT5A;STAT5B [Dendritic cell:nucleus] -> BCL2 [Dendritic cell:cytosol]
- STAT5A;STAT5B [Dendritic cell:nucleus] -> CISH [Dendritic cell:cytosol]
- STAT5A;STAT5B [Dendritic cell:nucleus] -> IL4 [Dendritic cell:cytosol]
- BCL2 [Dendritic cell:cytosol] -> Regulation of apoptosis by mitochondrial proteins [Dendritic cell:cytosol]
- Regulation of apoptosis by mitochondrial proteins [Dendritic cell:cytosol] -> Anti- apoptosis [Dendritic cell:cytosol]
- CISH [Dendritic cell:cytosol] -> Anti- apoptosis [Dendritic cell:cytosol]
- IL4 [Dendritic cell:cytosol] -> IL-4 signaling pathway [Dendritic cell:cytosol]
- IL-4 signaling pathway [Dendritic cell:cytosol] -> Cell proliferation [Dendritic cell:cytosol]
- STAT6 [Dendritic cell:nucleus] -> CCL17 [Dendritic cell:cytosol]
- CCL17 [Dendritic cell:cytosol] -> CCR4-induced chemotaxis of immune cells [Dendritic cell:cytosol]
- CCR4-induced chemotaxis of immune cells [Dendritic cell:cytosol] -> Regulation of chemotaxis [Dendritic cell:cytosol]
- PIK3R1; PIK3R2; PIK3R3 [Dendritic cell:cytosol] -> PIK3CA; PIK3CB; PIK3CD [Dendritic cell:cytosol]
- PIK3CA; PIK3CB; PIK3CD [Dendritic cell:cytosol] -> PtdIns(3,4,5)P3 [Dendritic cell:cytosol]
- PIK3CA; PIK3CB; PIK3CD [Dendritic cell:cytosol] -> HRAS [Dendritic cell:cytosol]
- PtdIns(3,4,5)P3 [Dendritic cell:cytosol] -> AKT1; AKT2; AKT3 [Dendritic cell:cytosol]
- PtdIns(3,4,5)P3 [Dendritic cell:cytosol] -> PDPK1 [Dendritic cell:cytosol]
- AKT1; AKT2; AKT3 [Dendritic cell:cytosol] -> AKT signaling [Dendritic cell:cytosol]
- AKT1; AKT2; AKT3 [Dendritic cell:cytosol] -> Regulation of EIF4F activity [Dendritic cell:cytosol]
- AKT1; AKT2; AKT3 [Dendritic cell:cytosol] -> Endothelial cell migration [Dendritic cell:cytosol]
- AKT1; AKT2; AKT3 [Dendritic cell:cytosol] -> CHUK; IKBKB [Dendritic cell:cytosol]
- Regulation of EIF4F activity [Dendritic cell:cytosol] -> Regulation of translation [Dendritic cell:cytosol]
- Endothelial cell migration [Dendritic cell:cytosol] -> Angiogenesis [Dendritic cell:cytosol]
- PDPK1 [Dendritic cell:cytosol] -> PRKCD [Dendritic cell:cytosol]
- PDPK1 [Dendritic cell:cytosol] -> AKT1; AKT2; AKT3 [Dendritic cell:cytosol]